Organism: Homo sapiens

Complexes listed under this subunit:
1. RABEP1 x2, [this subunit] [PDB; PDB:1x79]
2. IGF2R x2, [this subunit] x2 [PDB; PDB:1jwg]
3. CCDC91 x2, [this subunit] x2 [PDB; PDB:1om9]
4. SORL1 x2, [this subunit] x2 [PDB; PDB:3g2t, PDB:3g2s]
5. SORT1 x2, [this subunit] x2 [PDB; PDB:3g2u, PDB:3g2v]
6. [this subunit] x2 [PDB; PDB:2dwx, PDB:3g2w, PDB:1na8, PDB:2dwy]
7. BACE1 x4, [this subunit] x4 [PDB; PDB:1ujk, PDB:1py1, PDB:1ujj]

Subunit: GGA1